Relations of Homo sapiens SLC6A19 in Comparative Toxicogenomics Database, through Pathway Commons

SLC6A19 is affected by Arsenic [PMID 25304211]; EC 3.4.15.1 (peptidyl-dipeptidase A) inhibitor [PMID 25534429]; N(alpha)-methyl-L-tryptophan [PMID 31054353]; aflatoxin B1 [PMID 30157460]; benzo[a]pyrene [PMID 27901495, 30157460]; bisphenol A [PMID 28505145, 31601247]; fulvestrant [PMID 31601247]; hydrogen peroxide [PMID 34581912]; niclosamide [PMID 36318118]; triclosan [PMID 30510588]; valproic acid [PMID 29154799].